Tpm4 (MGI:MGI:2449202)
GO-CAM causal activity model. Organism: Mus musculus.

Annotated activities:
- Tpm4 has actin filament binding; occurs in osteoclast [direct assay: PMID 16765662]
Other statements:
- Tpm4 (located in cortical cytoskeleton (part of osteoclast)) [direct assay: PMID 16765662]
- Tpm4 (located in cytoplasm (part of osteoclast)) [direct assay: PMID 16765662]
- Tpm4 (located in podosome (part of osteoclast)) [direct assay: PMID 16765662]
- Tpm4 (located in stress fiber) [sequence orthology: PMID 16236705]